RALBP1: pathway-derived functional interactions
Reactome functional interaction network. Organism: Homo sapiens.

- RALBP1 acts on [activation, catalysis] RAC1.
- RALBP1 acts on [activation] CDC42.